A biosynthetic gene cluster
Organism: Streptococcus mutans UA159 (NCBI taxon 210007)
Biosynthetic class: ribosomal, RiPP
Locus: AE014133.2, positions 1430750-1435010. Evidence linking the locus to the compound: Gene expression correlated with compound production
Annotation: completeness unknown, quality questionable.

Genes, in cluster order
- SMU_1505c (AAN59156.1): hypothetical protein
- SMU_1506c (AAN59157.1): conserved hypothetical protein. predicted role: transport
- SMU_1507c (AAN59158.1): hypothetical protein. predicted role: biosynthetic; domains Stand_Alone_Lasso_RRE, Streptide_RRE, PF05402
- SMU_1508c (AAN59159.1): putative coenzyme PQQ synthesis protein. predicted role: biosynthetic; domains PF04055, Fer4_12, TIGR04085, SPASM
- rgg (SMU_1509, AAN59160.1): putative transcriptional regulator. predicted role: biosynthetic; domains TIGR01716

References: PMID 33727351, doi:10.1128/mbio.02688-20

This cluster makes tryglysin B (MIBiG BGC0002583).

Compounds
- tryglysin B: C37H54N12O9S, 842.3857 Da; SMILES CC(C)[C@@H](C(=O)N[C@@H](CC(=O)N)C(=O)N[C@@H](CS)C(=O)N[C@@H](CC1=CNC2=CC=CC=C21)C(=O)NCC(=O)N[C@@H](CCCCN)C(=O)N[C@@H](CC3=CN=CN3)C(=O)O)N; bioactivity: Antibiotic (antibacterial); structure evidence: MS/MS [doi:10.1128/mbio.02688-20]; database ids pubchem:169450620